DDX50 (DEAD (Asp-Glu-Ala-Asp) box polypeptide 50)
Signalling relations curated in SPIKE. Organism: Homo sapiens.

Interacts with: MED26 (Y2H) [PMID 17145710]; MED19 (Y2H) [PMID 17145710]; SMNDC1 (Y2H) [PMID 17145710]